Vldlr, very low density lipoprotein receptor (Macaca mulatta)

Lipid-related gene in the LIPID MAPS Proteome Database (LMP012548). Gene ID 25696. UniProt F1LPV2.

Alternate names: very low-density lipoprotein receptor; VLDL-R; VLDL receptor;
Map Location: 1q51
Summary: mouse homolog is a lipoprotein receptor involved in the metabolic handling of triacylglycerol [RGD, Feb 2006]
GO function: calcium ion binding (IEA); glycoprotein transporter activity (IEA); reelin receptor activity (IEA); very-low-density lipoprotein particle receptor activity (IEA)
GO process: negative regulation of transcription from RNA polymerase II promoter (IEA); positive regulation of dendrite development (IEA); positive regulation of protein kinase activity (IEA); ventral spinal cord development (IEA); very-low-density lipoprotein particle clearance (IEA)
GO component: extracellular space (IEA); integral component of membrane (IEA); receptor complex (IEA)
Domains: EGF-like calcium-binding domain; EGF-like calcium-binding, conserved site; EGF-like, conserved site; EGF-type aspartate/asparagine hydroxylation site; Epidermal growth factor-like domain; LDLR class B repeat; Low-density lipoprotein (LDL) receptor class A repeat; Low-density lipoprotein (LDL) receptor class A, conserved site; Six-bladed beta-propeller, TolB-like